Pathway figure: Major pattern recognition receptors (PRRs) that sense RNA and DNA virus pathogen associated molecular patterns (PAMPs) in the cytosol
Paper: Protect this House: Cytosolic Sensing of Viruses. Michael J. McFadden, et al. Curr Opin Virol. ;22:36-43. PMC5346041, F1
Text mining of the figure suggests these Homo sapiens genes: CGAS, TRIM25, AIM2, MAVS, HDAC6, IRF3, IFI16

Caption: Major pattern recognition receptors (PRRs) that sense RNA and DNA virus pathogen associated molecular patterns (PAMPs) in the cytosol. Following RIG-I sensing of short dsRNA, this sensor is further activated through K63-linked ubiquitination by TRIM25 and RIPLET, as well as through lysine deacetylation by HDAC6. Following sensing of long dsRNA, MDA5 oligomerizes along the dsRNA. Both RIG-I and MDA5 activate signaling through the adaptor MAVS located on mitochondria, mitochondrial-associated ER membranes (MAM), and peroxisomes (perox.), leading to the activation and nuclear translocation of IRF3 and NF-κB and the production of type I IFN and ISGs. Viral DNA PAMPs are sensed by cGAS which catalyzes the production of cGAMP after binding to DNA. cGAMP then signals through the adaptor STING, located on ER membranes to activate IRF3 and NF-κB. Other viral DNA sensors in the cytosol such as DAI and IFI16 are also postulated to function through this pathway. Activation of IFI16 or AIM2 following viral DNA detection leads to inflammasome activation.
